Enzyme: alcohol sulfotransferase
EC 2.8.2.2
Class: Transferases > Transferring sulfur-containing groups > Sulfotransferases
Systematic name: 3'-phosphoadenylyl-sulfate:alcohol sulfonotransferase
Also called: hydroxysteroid sulfotransferase; 3beta-hydroxy steroid sulfotransferase; Delta5-3beta-hydroxysteroid sulfokinase; 3-hydroxysteroid sulfotransferase; HST; 5alpha-androstenol sulfotransferase; cholesterol sulfotransferase; dehydroepiandrosterone sulfotransferase; estrogen sulfokinase; estrogen sulfotransferase; steroid alcohol sulfotransferase; steroid sulfokinase; steroid sulfotransferase; sterol sulfokinase; sterol sulfotransferase; alcohol/hydroxysteroid sulfotransferase; 3beta-hydroxysteroid sulfotransferase; 3'-phosphoadenylyl-sulfate:alcohol sulfotransferase

Reaction
- 3'-phosphoadenylyl sulfate + an alcohol = adenosine 3',5'-bisphosphate + an alkyl sulfate

Reactions in KEGG
- Cholesterol + 3'-Phosphoadenylyl sulfate <=> Cholesterol sulfate + Adenosine 3',5'-bisphosphate (R08977)
- Pregnenolone + 3'-Phosphoadenylyl sulfate <=> 3beta-Hydroxypregn-5-en-20-one sulfate + Adenosine 3',5'-bisphosphate (R08978)
- Alcohol + 3'-Phosphoadenylyl sulfate <=> Alkyl sulfate + Adenosine 3',5'-bisphosphate (R00629)
- 3'-Phosphoadenylyl sulfate + Dehydroepiandrosterone <=> Adenosine 3',5'-bisphosphate + Dehydroepiandrosterone sulfate (R03405)

Substrates
- 3'-phosphoadenylyl sulfate; alcohol

Products
- adenosine 3',5'-bisphosphate; alkyl sulfate

Pathways
- Steroid hormone biosynthesis (map00140)
- Metabolic pathways (map01100)

Comment
- Primary and secondary alcohols, including aliphatic alcohols, ascorbic acid, chloramphenicol, ephedrine and hydroxysteroids, but not phenolic steroids, can act as acceptors (cf. EC 2.8.2.15 steroid sulfotransferase).

Orthologs
- alcohol sulfotransferase (SULT2B, K01015): human SULT2B1

History
- EC 2.8.2.2 created 1961, modified 1980

References
- Lyon ES and Jakoby WB. The identity of alcohol sulfotransferases with hydroxysteroid sulfotransferases. Arch Biochem Biophys 202:474-81 (1980) PMID:6935986
- Lyon ES et al. Hydroxysteroid sulfotransferase. Methods Enzymol 77:206-13 (1981) PMID:6173569
